Reactions of EC class 1.4.99 outside named pathways (BKMS-react)

1. D-arginine + acceptor + H2O = 5-guanidino-2-oxopentanoate + NH3 + reduced acceptor
   enzyme: D-arginine dehydrogenase (EC 1.4.99.6)
   note: natural substrates, generic
   ids: MetaCyc RXN-7563; BRENDA BR37021
2. alpha-Amino acid + H2O + Acceptor <=> 2-Oxo acid + Ammonia + Reduced acceptor
   enzyme: D-arginine dehydrogenase (EC 1.4.99.6)
   note: D-amino acid specific (see R07166); natural substrates, generic
   ids: KEGG R01342
3. D-Amino acid + H2O + Acceptor <=> 2-Oxo acid + Ammonia + Reduced acceptor
   enzyme: D-arginine dehydrogenase (EC 1.4.99.6)
   note: natural substrates, generic
   ids: KEGG R07166
4. D-alanine + H2O + FAD = pyruvate + NH3 + FADH2
   enzyme: D-arginine dehydrogenase (EC 1.4.99.6)
   note: natural substrates
   ids: BRENDA BS260553
5. glycine + FAD = HCN + CO2 + FADH2
   enzyme: glycine dehydrogenase (cyanide-forming) (EC 1.4.99.5)
   note: natural substrates
   ids: BRENDA BS398898
6. taurine + H2O + ferricyanide = 2-sulfoacetaldehyde + NH3 + ferrocyanide
   enzyme: taurine dehydrogenase (EC 1.4.99.2)
   note: natural substrates
   ids: BRENDA BS425048
7. an L-amino acid + H2O + 2 cytochrome b = an alpha-keto acid + NH3 + 2 reduced cytochrome b
   enzyme: L-amino acid dehydrogenase (cytochrome b) (EC 1.4.99.B3)
   note: natural substrates, generic
   ids: BRENDA BR52094
8. taurine + H2O + bovine heart cytochrome c = 2-sulfoacetaldehyde + NH3 + reduced bovine heart cytochrome c
   enzyme: taurine dehydrogenase (EC 1.4.99.2)
   note: natural substrates, generic, protein
   ids: BRENDA BS425047
9. cis-4-hydroxy-D-proline + acceptor = (4R)-DELTA1-pyrroline-4-hydroxy-2-carboxylate + reduced acceptor
   enzyme: cis-4-hydroxy-D-proline dehydrogenase (EC 1.4.99.B4)
   note: natural substrates, generic
   ids: BRENDA BS444284
10. taurine + H2O + cytochrome c = sulfoacetaldehyde + NH3 + reduced cytochrome c
   enzyme: taurine dehydrogenase (EC 1.4.99.2)
   note: natural substrates, protein
   ids: BRENDA BS371183